Reaction: CMP + Dianteisoheptadecanoylphosphatidylglycerophosphate = sn-glycerol 3-phosphate + CDP-1,2-dianteisoheptadecanoylglycerol
Not balanced or not checked.
Compounds:
- CMP (MNXM1103302; chebi:60377), C9H12N3O8P, charge -2, SMILES NC1=NC(=O)N([C@@H]2O[C@H](COP(=O)([O-])[O-])[C@@H](O)[C@H]2O)C=C1
- Dianteisoheptadecanoylphosphatidylglycerophosphate (MNXM11358; seedM:cpd15717)
- sn-glycerol 3-phosphate (MNXM66; chebi:57597), C3H7O6P, charge -2, SMILES O=P([O-])([O-])OC[C@H](O)CO
- CDP-1,2-dianteisoheptadecanoylglycerol (MNXM8377; seedM:cpd15684)

The same reaction in each source database:
- ModelSEED: Glycerol-3-phosphate + CDP-1,2-dianteisoheptadecanoylglycerol = CMP + Dianteisoheptadecanoylphosphatidylglycerophosphate

Names: anteisoheptadecanoyl-CDPdiacylglycerol:sn-glycerol-3-phosphate 3-phosphatidyltransferase; CDP-diacylglycerol--glycerol-3-phosphate 1-phosphatidyltransferase
EC numbers: 2.7.8.5 (CDP-diacylglycerol--glycerol-3-phosphate 1-phosphatidyltransferase)
Source identifiers: ModelSEED rxn10260
MetaNetX MNXR136256
